Possible Homo sapiens genes, matched automatically to the figure's text: EGFR, IGFLR1, INSR, BAD, FAS, NANOS1, BAX, BID, BNIP3, CDK2
Possible Mus musculus genes, matched automatically to the figure's text: Egfr, Igflr1, Insr, Bad, Bc1, Fas, Nanos1, Bax, Bid, Bnip3, Cdk2

Caption: The illustration of the possible signaling circuits involved in MT1-MMP-mediated autophagy and apoptosis following ConA treatment. In the unfunctional-p53 tumor cells, ConA can induce P73, which leads to the translocation of FOXO transcription factors to the nucleus so that they can induce an apoptotic gene profile. Also, ConA can induce JAK/STAT-3, MAPK, and NF-κB signaling pathways, which all would carry on the autophagy and apoptosis processes by modulating some essential factors like inducing BNIP3 to exit from the nucleus and initiate both programmed cell death I and II. Moreover, via inhibiting the Akt signaling pathway, ConA can increase the cytoplasmic level of Ca2+, which results in the accumulation of unmatured MT1-MMP in the cytoplasm of cancer cells. In P53-containing cells, nevertheless, ConA activates p53 in a post-translational way to create a transient cell-cycle arrest, which will induce cellular DNA repair
Paper: Concanavalin A as a promising lectin-based anti-cancer agent: the molecular mechanisms and therapeutic potential. Huldani Huldani, et al. Cell Commun Signal. 2022;20:167. PMC9597983, F2
Pathway figure: Concanavalin A as a promising lectin-based anti-cancer agent: the molecular mechanisms and therapeutic potential
